MNXR143194: Lysophospholipase L (acyl transfer to phosphatidylglycerol)

Reaction: 50 sn-glycerol 3-phosphocholine (MNXM1369256) + Acyl phosphatidylglycerol (E.coli) (MNXM5599) = Phosphatidylglycerol (Ecoli) (MNXM90562) + Acyl-glycerophosphocholine (MNXM91473)
Not balanced or not checked.
Compounds:
- sn-glycerol 3-phosphocholine (MNXM1369256; chebi:16870), C8H20NO6P, charge 0, SMILES C[N+](C)(C)CCOP(=O)([O-])OC[C@H](O)CO
- Acyl phosphatidylglycerol (E.coli) (MNXM5599; biggM:apg_EC)
- Phosphatidylglycerol (Ecoli) (MNXM90562; biggM:pg_EC)
- Acyl-glycerophosphocholine (MNXM91473; biggM:agpc_EC)

The same reaction in each source database:
- BiGG LPLIPA5 (Lysophospholipase L (acyl transfer to phosphatidylglycerol)): Sn-Glycero-3-phosphocholine + 0.02 Acyl phosphatidylglycerol (E.coli) = 0.02 Phosphatidylglycerol (Ecoli) + 0.02 Acyl-glycerophosphocholine
